Sgcb, Sgcg, Sgce mouse PMID:19494113
Organism: Mus musculus
Type: Gene Ontology causal activity model
Gene products: Dag1, Sgcb, Sgce, Sgcg, Sspn

Activities:
1. activity of Sgcb [PMID 19494113]
   occurs in: adipocyte [PMID 19494113]
   is causally upstream of or within gene expression [PMID 19494113]

2. activity of Sgcg [PMID 19494113]
   occurs in: adipocyte [PMID 19494113]
   is causally upstream of or within gene expression [PMID 19494113]

3. activity of Sgcb [PMID 19494113]
   occurs in: skeletal muscle [PMID 19494113]
   is causally upstream of or within response to glucose [PMID 19494113]

4. activity of Sgcb [PMID 19494113]
   occurs in: adipocyte [PMID 19494113]
   is causally upstream of or within response to glucose [PMID 19494113]

5. activity of Sgcb [PMID 19494113]
   occurs in: skeletal muscle [PMID 19494113]
   is causally upstream of or within glucose import in response to insulin stimulus [PMID 19494113]

6. activity of Sgcb [PMID 19494113]
   occurs in: skeletal muscle [PMID 19494113]
   is causally upstream of or within metabolic process [PMID 19494113]

7. activity of Sgcb [PMID 19494113]
   occurs in: white adipocyte [PMID 19494113]

8. activity of Sgcg [PMID 19494113]
   occurs in: white adipocyte [PMID 19494113]

9. activity of Sgcb [PMID 19494113]
   is causally upstream of or within glucose homeostasis [PMID 19494113]

10. protein-containing complex binding, enabled by Dag1 [PMID 19494113]

11. protein-containing complex binding, enabled by Sspn [PMID 19494113]
Other statements:
- Sgcb (part of sarcoglycan complex) [PMID 19494113]
- Sgce (part of sarcoglycan complex) [PMID 19494113]
- Sgcg (part of sarcoglycan complex) [PMID 19494113]